Causal activity model. Organism: Homo sapiens.

1. activity of SCO1 [direct assay: PMID 26351686]
   part of: intracellular copper ion homeostasis [PMID 26351686]

2. copper chaperone activity, enabled by SCO1 [direct assay: PMID 26351686]

Gene products: SCO1

Model: SCO1 Hsap PMID:23345593